Source: MetaCyc pathway diagram

Processes:
1. chorismate <=> prephenate
   catalysed by: TyrA (inhibited by tyr, prephenate); chorismate mutase; AroA (inhibited by prephenate); chorismate mutase [chloroplast] (needs or is activated by trp [chloroplast]) (inhibited by tyr [chloroplast], phe [chloroplast]); PheA (inhibited by (S)-2-hydroxyglutarate, phe, prephenate, 2,4,6-trinitrobenzene sulfonate, citrate); chorismate mutase [chloroplast] (needs or is activated by trp [chloroplast]) (inhibited by phe [chloroplast], tyr [chloroplast]); AroH (inhibited by prephenate)
2. glu + prephenate => L-arogenate + 2-oxoglutarate
   catalysed by: prephenate aminotransferase
3. L-arogenate + NADP+ => NADPH + tyr + CO2
   catalysed by: arogenate dehydrogenase (inhibited by tyr [plastid]); arogenate dehydrogenase [plastid] (inhibited by tyr [plastid], NADPH [plastid]); arogenate dehydrogenase (inhibited by tyr)

The pathway described above is: L-tyrosine biosynthesis II

Identifier: PWY-3461
